Reaction: L alaninyltryptophan (MNXM1092544) [side 1] + H(+) (MNXM1) [side 1] + ADP (MNXM40333) [side 1] + phosphate (MNXM9) [side 1] = L alaninyltryptophan (MNXM1092544) [side 2] + ATP (MNXM3) [side 1] + H2O (WATER) [side 1]
Mass and charge balanced. Transport between compartments.

The same reaction in each source database:
- BiGG: ADP C10H12N5O10P2 [cytosol] + H+ [cytosol] + Phosphate [cytosol] + L alaninyltryptophan [cytosol] = ATP C10H12N5O13P3 [cytosol] + H2O H2O [cytosol] + L alaninyltryptophan [periplasm]

Names: L Alaninyltryptophan Ala Trp transport via ABC system periplasm

Source identifiers: BiGG ALATRPabcpp
MetaNetX MNXR154548
